Model for the Role of MEKK2 Regulation in Autoimmunity.MPK4 acts downstream of MEKK1 and MKK1/2 as a negative regulator of MEKK2 RNA abundance
Deletion of a Tandem Gene Family in Arabidopsis: Increased MEKK2 Abundance Triggers Autoimmunity when the MEKK1-MKK1/2-MPK4 Signaling Cascade Is Disrupted. Shih-Heng Su, et al. Plant Cell. 2013 May;25(5):1895-1910. PMC3694713, F10

Model for the Role of MEKK2 Regulation in Autoimmunity.MPK4 acts downstream of MEKK1 and MKK1/2 as a negative regulator of MEKK2 RNA abundance. Activated MPK4 is required for the repression of MEKK2 expression. In a wild-type plant, MEKK2 is expressed at a basal level. When the MEKK1-MKK1/2-MPK4 signaling pathway is disrupted, MEKK2 abundance increases, which in turn triggers the autoimmune response.
